Wortmannin
Danio rerio, Comparative Toxicogenomics Database, MeSH D000077191

Wortmannin results in decreased phosphorylation of protein:
- akt1 (PMID 26494252)

Effects on cell and tissue processes:
- Wortmannin results in decreased leukocyte migration, in Embryo, Nonmammalian (PMID 23539630)
